Pathway figure: Metabolic rewiring in melanoma engages more carbon than just glucose
Paper: Glutamine-fueled mitochondrial metabolism is decoupled from glycolysis in melanoma. Fabian V. Filipp, et al. Pigment Cell Melanoma Res. ;25(6):732-739. PMC3639292, Figure 3
Candidate Homo sapiens genes, from OCR of the figure and alias matching: PHGDH, GPT, FAS, GLS

Caption: Metabolic rewiring in melanoma engages more carbon than just glucose. Metabolic pathway map of melanoma highlighting major cellular carbon sources. Glucose (red) is mainly converted to lactate. A fraction of the glycolytic flux is diverted into serine and alanine. Glutamine (blue) is the major precursor of tricarboxylic acid (TCA) cycle metabolites. Oxoglutarate formed from glutamine traverses the TCA cycle in the conventional forward direction (clockwise, light blue arrow, oxidative glutaminolysis). Carbon from glutamine also runs in reverse (counterclockwise, blue arrow, reductive carboxylation), providing a route for incorporation of carbon from glutamine into fatty acids (for experimental measurement see ). Arginine (green) is a potential precursor for proline via ornithine and pyrroline-5-carboxylate (p5c) (green arrows). However, in melanoma, arginine cannot be synthesized via the urea cycle due to a lack of expression of arginosuccinate synthetase. Enzymes mentioned in the text are mapped on the metabolic pathway map of melanoma: PHGDH, phosphoglycerate dehydrogenase; LDH, lactate dehydrogenase; FAS, fatty acid synthase; IDH, isocitrate dehydrogenase; GPT, glutamate pyruvic transaminase; GLS, glutaminase; PYCR, pyrroline-5-carboxylate reductase.
